Caption: Overview of the biosynthetic pathway for the synthesis of ACC and ethylene in plants. Abbreviations: MTA, 5′-methylthioadenosine; M-ACC, 1-(malonyl)-ACC; G-ACC, 1-(glutamyl)-ACC. The enzymes catalyzing some of these reactions are shown to the left of the arrow indicating a catalyzed reaction
Paper: Ethylene, ACC, and the Plant Growth-Promoting Enzyme ACC Deaminase. Elisa Gamalero, et al. Biology (Basel). 2023 Aug;12(8). PMC10452086, F1
Pathway figure: Biosynthetic pathway for the synthesis of ACC and ethylene in plants
